RHEA:84619: (6Z,9Z,12Z)-octadecatrienoyl-CoA + oxidized [electron-transfer flavoprotein] + H(+) = (2E,6Z,9Z,12Z)-octadecatetraenoyl-CoA + reduced [electron-transfer flavoprotein]

Left side:
- (6Z,9Z,12Z)-octadecatrienoyl-CoA [γ-linolenoyl-CoA(4−)]: CHEBI:57363; formula C39H60N7O17P3S, charge -4; SMILES CCCCC/C=C\C/C=C\C/C=C\CCCCC(=O)SCCNC(=O)CCNC(=O)[C@H](O)C(C)(C)COP(=O)([O-])OP(=O)([O-])OC[C@H]1O[C@@H](n2cnc3c(N)ncnc32)[C@H](O)[C@@H]1OP(=O)([O-])[O-]
- oxidized [electron-transfer flavoprotein]: GENERIC:10685; reactive part FAD (CHEBI:57692)
- H(+) [hydron]: CHEBI:15378; formula H, charge 1; SMILES [H+]
Right side:
- (2E,6Z,9Z,12Z)-octadecatetraenoyl-CoA [(2E,6Z,9Z,12Z)-octadecatetraenoyl-CoA(4−)]: CHEBI:233778; formula C39H58N7O17P3S, charge -4; SMILES CCCCC/C=C\C/C=C\C/C=C\CC/C=C/C(=O)SCCNC(=O)CCNC(=O)[C@H](O)C(C)(C)COP(=O)([O-])OP(=O)([O-])OC[C@H]1O[C@@H](n2cnc3c(N)ncnc32)[C@H](O)[C@@H]1OP(=O)([O-])[O-]
- reduced [electron-transfer flavoprotein]: GENERIC:10686; reactive part FADH2 (CHEBI:58307)
Reaction SMILES (left to right): CCCCC/C=C\C/C=C\C/C=C\CCCCC(=O)SCCNC(=O)CCNC(=O)[C@H](O)C(C)(C)COP(=O)([O-])OP(=O)([O-])OC[C@H]1O[C@@H](N2C=NC3=C2N=CN=C3N)[C@H](O)[C@@H]1OP(=O)([O-])[O-].CC1=CC2=C(C=C1C)N(C[C@H](O)[C@H](O)[C@H](O)COP(=O)([O-])OP(=O)([O-])OC[C@H]1O[C@@H](N3C=NC4=C3N=CN=C4N)[C@H](O)[C@@H]1O)C1=NC(=O)[N-]C(=O)C1=N2.[H+]>>CCCCC/C=C\C/C=C\C/C=C\CC/C=C/C(=O)SCCNC(=O)CCNC(=O)[C@H](O)C(C)(C)COP(=O)([O-])OP(=O)([O-])OC[C@H]1O[C@@H](N2C=NC3=C2N=CN=C3N)[C@H](O)[C@@H]1OP(=O)([O-])[O-].CC1=CC2=C(C=C1C)N(C[C@H](O)[C@H](O)[C@H](O)COP(=O)([O-])OP(=O)([O-])OC[C@H]1O[C@@H](N3C=NC4=C3N=CN=C4N)[C@H](O)[C@@H]1O)C1=C(N2)C(=O)NC(=O)N1
Status: preliminary, chemically balanced.
Gene Ontology function: GO:0004466 long-chain fatty acyl-CoA dehydrogenase activity
Comment: Inferred from experimental evidence in parent RHEA:17721.
Specific form of: a long-chain 2,3-saturated fatty acyl-CoA + oxidized [electron-transfer flavoprotein] + H(+) = a long-chain (2E)-enoyl-CoA + reduced [electron-transfer flavoprotein] (RHEA:17721)

Enzymes curated in Swiss-Prot (13 proteins, 6 organisms):
- Bos taurus (Bovine): ACADVL, Very long-chain specific acyl-CoA dehydrogenase, mitochondrial (P48818; physiological direction left-to-right; by similarity)
- Homo sapiens (Human): ACADL, Long-chain specific acyl-CoA dehydrogenase, mitochondrial (P28330; physiological direction left-to-right; curator inference; PMID:17564966); ACADVL, Very long-chain acyl-CoA dehydrogenase, mitochondrial (P49748; physiological direction left-to-right; curator inference; PMID:17564966); ACAD9, Complex I assembly factor ACAD9, mitochondrial (Q9H845; physiological direction left-to-right; curator inference; PMID:16020546, PMID:17564966)
- Macaca fascicularis (Crab-eating macaque) (Cynomolgus monkey): ACADL, Long-chain specific acyl-CoA dehydrogenase, mitochondrial (Q60HI0; physiological direction left-to-right; by similarity); ACADVL, Very long-chain specific acyl-CoA dehydrogenase, mitochondrial (Q8HXY7; physiological direction left-to-right; by similarity)
- Mus musculus (Mouse): Acadvl, Very long-chain specific acyl-CoA dehydrogenase, mitochondrial (P50544; physiological direction left-to-right; by similarity); Acadl, Long-chain specific acyl-CoA dehydrogenase, mitochondrial (P51174; physiological direction left-to-right; by similarity); Acad9, Complex I assembly factor ACAD9, mitochondrial (Q8JZN5; physiological direction left-to-right; by similarity)
- Rattus norvegicus (Rat): Acad9, Complex I assembly factor ACAD9, mitochondrial (B1WC61; physiological direction left-to-right; by similarity); Acadl, Long-chain specific acyl-CoA dehydrogenase, mitochondrial (P15650; physiological direction left-to-right; by similarity); Acadvl, Very long-chain specific acyl-CoA dehydrogenase, mitochondrial (P45953; physiological direction left-to-right; by similarity)
- Sus scrofa (Pig): ACADL, Long-chain specific acyl-CoA dehydrogenase, mitochondrial (P79274; physiological direction left-to-right; by similarity)

Literature: PMID:26474213
